Nfkbiz mouse PMID:17367755
Organism: Mus musculus
Type: Gene Ontology causal activity model

Activities:
1. activity of Nfkbiz [PMID 17367755]
   occurs in: lymphocyte of B lineage [PMID 17367755]
   part of: adaptive immune response [PMID 17367755]

2. activity of Nfkbiz [PMID 17367755]
   part of: B cell receptor signaling pathway [PMID 17367755]

3. activity of Nfkbia [PMID 17367755]
   part of: B cell receptor signaling pathway [PMID 17367755]

4. activity of Nfkb1 [PMID 17367755]
   part of: B cell receptor signaling pathway [PMID 17367755]

Gene products: Nfkb1, Nfkbia, Nfkbiz